Organism: Schizosaccharomyces pombe
Source: Gene Ontology annotations (PomBase) (part 2 of 2)

- mrs6 (SPBC15C4.03), Rab geranylgeranyltransferase escort protein: target of metal-dependent deubiquitinase activity, high-throughput mutant phenotype, PMID 26412298
- SPOM_SPBC15C4.06C (SPBC15C4.06c), ubiquitin-protein ligase E3: target of metal-dependent deubiquitinase activity, high-throughput mutant phenotype, PMID 26412298
- pgi1 (SPBC1604.05), glucose-6-phosphate isomerase: target of metal-dependent deubiquitinase activity, high-throughput mutant phenotype, PMID 26412298
- SPOM_SPBC1604.12 (SPBC1604.12), uncharacterized protein: target of metal-dependent deubiquitinase activity, high-throughput mutant phenotype, PMID 26412298
- tea2 (SPBC1604.20c), kinesin family plus-end directed microtubule motor Tea2: target of metal-dependent deubiquitinase activity, high-throughput mutant phenotype, PMID 26412298
- pho841 (SPBC1683.01), inorganic phosphate transporter Pho841: target of metal-dependent deubiquitinase activity, high-throughput mutant phenotype, PMID 26412298
- ght4 (SPBC1683.08), hexose transporter Ght4: target of metal-dependent deubiquitinase activity, high-throughput mutant phenotype, PMID 26412298
- fhn1 (SPBC1685.13), eisosome assembly protein Fhn1: target of metal-dependent deubiquitinase activity, high-throughput mutant phenotype, PMID 26412298
- SPOM_SPBC16A3.02C (SPBC16A3.02c), uncharacterized protein: target of metal-dependent deubiquitinase activity, high-throughput mutant phenotype, PMID 26412298
- vps10 (SPBC16C6.06), vacuolar protein sorting receptor vps10: target of metal-dependent deubiquitinase activity, high-throughput mutant phenotype, PMID 26412298
- ogm4 (SPBC16C6.09), ER membrane O-mannosyltransferase Ogm4: target of metal-dependent deubiquitinase activity, high-throughput mutant phenotype, PMID 26412298
- zrt1 (SPBC16D10.06), high-affinity Zn(2+) transporter Zrt1: target of metal-dependent deubiquitinase activity, high-throughput mutant phenotype, PMID 26412298
- pcn1 (SPBC16D10.09), DNA polymerase delta processivity factor: target of metal-dependent deubiquitinase activity, high-throughput mutant phenotype, PMID 26412298
- SPOM_SPBC16E9.02C (SPBC16E9.02c), CUE domain protein: target of metal-dependent deubiquitinase activity, high-throughput mutant phenotype, PMID 26412298
- erg6 (SPBC16E9.05), sterol 24-C-methyltransferase Erg6: target of metal-dependent deubiquitinase activity, high-throughput mutant phenotype, PMID 26412298
- rps3 (SPBC16G5.14c): target of metal-dependent deubiquitinase activity, high-throughput mutant phenotype, PMID 26412298
- SPOM_SPBC16H5.08C (SPBC16H5.08c), ATP-binding cassette sub-family F protein: target of metal-dependent deubiquitinase activity, high-throughput mutant phenotype, PMID 26412298
- ypt1 (SPBC1703.10), GTPase Ypt1: target of metal-dependent deubiquitinase activity, high-throughput mutant phenotype, PMID 26412298
- SPOM_SPBC1703.13C (SPBC1703.13c), inorganic phosphate transporter: target of metal-dependent deubiquitinase activity, high-throughput mutant phenotype, PMID 26412298
- tea4 (SPBC1706.01), tip elongation aberrant protein Tea4: target of metal-dependent deubiquitinase activity, high-throughput mutant phenotype, PMID 26412298
- vrs1 (SPBC1709.02c), valine--tRNA (Val) ligase Vrs1/Vas1: target of metal-dependent deubiquitinase activity, high-throughput mutant phenotype, PMID 26412298
- ngl1 (SPBC1709.14), peptide N-glycanase: target of metal-dependent deubiquitinase activity, high-throughput mutant phenotype, PMID 26412298
- srp40 (SPBC1711.05), nucleocytoplasmic transport chaperone Srp40: target of metal-dependent deubiquitinase activity, high-throughput mutant phenotype, PMID 26412298
- fol1 (SPBC1734.03), dihydropteroate synthase: target of metal-dependent deubiquitinase activity, high-throughput mutant phenotype, PMID 26412298
- hse1 (SPBC1734.08), ESCRT-0 subunit protein HSE1: target of metal-dependent deubiquitinase activity, high-throughput mutant phenotype, PMID 26412298
- mas5 (SPBC1734.11), DNAJ domain-containing protein Mas5: target of metal-dependent deubiquitinase activity, high-throughput mutant phenotype, PMID 26412298
- sbp1 (SPBC1773.07c), Ran GTPase-binding protein Sbp1: target of metal-dependent deubiquitinase activity, high-throughput mutant phenotype, PMID 26412298
- nrs1 (SPBC1773.10c), asparagine--tRNA (Asn) ligase Nrs1: target of metal-dependent deubiquitinase activity, high-throughput mutant phenotype, PMID 26412298
- fim1 (SPBC1778.06c), fimbrin: target of metal-dependent deubiquitinase activity, high-throughput mutant phenotype, PMID 26412298
- pgr1 (SPBC17A3.07), glutathione reductase Pgr1;glutathione-disulfide reductase Pgr1: target of metal-dependent deubiquitinase activity, high-throughput mutant phenotype, PMID 26412298
- nep1 (SPBC17D11.01), NEDD8 protease Nep1: target of metal-dependent deubiquitinase activity, high-throughput mutant phenotype, PMID 26412298
- tif301 (SPBC17D11.05), translation initiation factor eIF3 core subunit a: target of metal-dependent deubiquitinase activity, high-throughput mutant phenotype, PMID 26412298
- sib3 (SPBC17G9.06c), siderophore-iron biosynthesis protein: target of metal-dependent deubiquitinase activity, high-throughput mutant phenotype, PMID 26412298
- pyr1 (SPBC17G9.11c), pyruvate carboxylase Pyr1: target of metal-dependent deubiquitinase activity, high-throughput mutant phenotype, PMID 26412298
- SPOM_SPBC18E5.01 (SPBC18E5.01), cycloisomerase 2 family protein: target of metal-dependent deubiquitinase activity, high-throughput mutant phenotype, PMID 26412298
- rpl1001 (SPBC18E5.04), 60S ribosomal protein L10: target of metal-dependent deubiquitinase activity, high-throughput mutant phenotype, PMID 26412298
- rps21 (SPBC18E5.06), 40S ribosomal protein S21: target of metal-dependent deubiquitinase activity, high-throughput mutant phenotype, PMID 26412298
- lcf1 (SPBC18H10.02), long-chain-fatty-acid-CoA ligase Lcf1: target of metal-dependent deubiquitinase activity, high-throughput mutant phenotype, PMID 26412298
- any1 (SPBC18H10.20c), arrestin-related substrate adaptor Any1: target of metal-dependent deubiquitinase activity, high-throughput mutant phenotype, PMID 26412298
- ape2 (SPBC1921.05), aminopeptidase Ape2: target of metal-dependent deubiquitinase activity, high-throughput mutant phenotype, PMID 26412298
- rcr1 (SPBC19C7.05), protein Rcr1: target of metal-dependent deubiquitinase activity, high-throughput mutant phenotype, PMID 26412298
- sac11 (SPBC19F5.03), inositol polyphosphate phosphatase: target of metal-dependent deubiquitinase activity, high-throughput mutant phenotype, PMID 26412298
- yap18 (SPBC19F8.03c), ENTH/VHS domain protein: target of metal-dependent deubiquitinase activity, high-throughput mutant phenotype, PMID 26412298
- bgs1 (SPBC19G7.05c), primary septum and spore wall linear 1,3-beta-glucan synthase catalytic subunit Bgs1: target of metal-dependent deubiquitinase activity, high-throughput mutant phenotype, PMID 26412298
- leu1 (SPBC1A4.02c), 3-isopropylmalate dehydrogenase: target of metal-dependent deubiquitinase activity, high-throughput mutant phenotype, PMID 26412298
- cct3 (SPBC1A4.08c), chaperonin-containing T-complex gamma subunit Cct3: target of metal-dependent deubiquitinase activity, high-throughput mutant phenotype, PMID 26412298
- sec13 (SPBC215.15), GATOR2-SEACAT complex/COPII-coated vesicle component/nuclear pore outer ring WD repeat protein Sec13: target of metal-dependent deubiquitinase activity, high-throughput mutant phenotype, PMID 26412298
- rpt6 (SPBC23G7.12c), proteasome regulatory subunit Rpt6: target of metal-dependent deubiquitinase activity, high-throughput mutant phenotype, PMID 26412298
- mcm7 (SPBC25D12.03c), DNA replication licensing factor Mcm7: target of metal-dependent deubiquitinase activity, high-throughput mutant phenotype, PMID 26412298
- cct7 (SPBC25H2.12c), chaperonin-containing T-complex eta subunit Cct7: target of metal-dependent deubiquitinase activity, high-throughput mutant phenotype, PMID 26412298
- thi2 (SPBC26H8.01), thiamine thiazole synthase: target of metal-dependent deubiquitinase activity, high-throughput mutant phenotype, PMID 26412298
- nda3 (SPBC26H8.07c), beta-1 tubulin: target of metal-dependent deubiquitinase activity, high-throughput mutant phenotype, PMID 26412298
- rpb1 (SPBC28F2.12), DNA-directed RNA polymerase II subunit Rpb1: target of metal-dependent deubiquitinase activity, high-throughput mutant phenotype, PMID 26412298
- his7 (SPBC29A3.02c), phosphoribosyl-AMP cyclohydrolase/phosphoribosyl-ATP pyrophosphohydrolase His7: target of metal-dependent deubiquitinase activity, high-throughput mutant phenotype, PMID 26412298
- rpl26 (SPBC29B5.03c), 60S ribosomal protein uL24: target of metal-dependent deubiquitinase activity, high-throughput mutant phenotype, PMID 26412298
- SPOM_SPBC2A9.02 (SPBC2A9.02), NAD-dependent epimerase/dehydratase family protein: target of metal-dependent deubiquitinase activity, high-throughput mutant phenotype, PMID 26412298
- fib1 (SPBC2D10.10c), fibrillarin: target of metal-dependent deubiquitinase activity, high-throughput mutant phenotype, PMID 26412298
- hmt2 (SPBC2G5.06c), sulfide-quinone oxidoreductase: target of metal-dependent deubiquitinase activity, high-throughput mutant phenotype, PMID 26412298
- bpl1 (SPBC30D10.07c), biotin-protein ligase: target of metal-dependent deubiquitinase activity, high-throughput mutant phenotype, PMID 26412298
- smi1 (SPBC30D10.17c), beta-glucan synthase adaptor protein Smi1: target of metal-dependent deubiquitinase activity, high-throughput mutant phenotype, PMID 26412298
- rtn1 (SPBC31A8.01c), reticulon Rtn1: target of metal-dependent deubiquitinase activity, high-throughput mutant phenotype, PMID 26412298
- pmr1 (SPBC31E1.02c), P-type calcium transport ATPase Pmr1: target of metal-dependent deubiquitinase activity, high-throughput mutant phenotype, PMID 26412298
- pep12 (SPBC31E1.04), SNARE Pep12: target of metal-dependent deubiquitinase activity, high-throughput mutant phenotype, PMID 26412298
- lsb5 (SPBC31F10.07), protein lsb5: target of metal-dependent deubiquitinase activity, high-throughput mutant phenotype, PMID 26412298
- bch1 (SPBC31F10.16), ChAPs family protein: target of metal-dependent deubiquitinase activity, high-throughput mutant phenotype, PMID 26412298
- css1 (SPBC32F12.01c), inositol phosphosphingolipid phospholipase C Css1: target of metal-dependent deubiquitinase activity, high-throughput mutant phenotype, PMID 26412298
- act1 (SPBC32H8.12c), actin: target of metal-dependent deubiquitinase activity, high-throughput mutant phenotype, PMID 26412298
- tif512 (SPBC336.10c), translation elongation and termination factor eIF5A: target of metal-dependent deubiquitinase activity, high-throughput mutant phenotype, PMID 26412298
- SPOM_SPBC337.02C (SPBC337.02c), uncharacterized protein: target of metal-dependent deubiquitinase activity, high-throughput mutant phenotype, PMID 26412298
- rpb4 (SPBC337.14), DNA-directed RNA polymerase II subunit Rpb4: target of metal-dependent deubiquitinase activity, high-throughput mutant phenotype, PMID 26412298
- rpn1301 (SPBC342.04), proteasome regulatory subunit rpn1301: target of metal-dependent deubiquitinase activity, high-throughput mutant phenotype, PMID 26412298
- mfs3 (SPBC36.03c), spermidine family transporter: target of metal-dependent deubiquitinase activity, high-throughput mutant phenotype, PMID 26412298
- clr6 (SPBC36.05c), class 1 histone deacetylase Clr6: target of metal-dependent deubiquitinase activity, high-throughput mutant phenotype, PMID 26412298
- csr103 (SPBC365.01), sec14 family protein: target of metal-dependent deubiquitinase activity, high-throughput mutant phenotype, PMID 26412298
- rpl2101 (SPBC365.03c), 60S ribosomal protein eL21: target of metal-dependent deubiquitinase activity, high-throughput mutant phenotype, PMID 26412298
- tlg1 (SPBC36B7.07), SNARE protein Tgl1: target of metal-dependent deubiquitinase activity, high-throughput mutant phenotype, PMID 26412298
- vti1 (SPBC3B9.10), SNARE protein Vti1: target of metal-dependent deubiquitinase activity, high-throughput mutant phenotype, PMID 26412298
- SPOM_SPBC3E7.07C (SPBC3E7.07c), ribosome-associated Tef1p biogenesis chaperone CHP1: target of metal-dependent deubiquitinase activity, high-throughput mutant phenotype, PMID 26412298
- sul1 (SPBC3H7.02), sulfate transporter: target of metal-dependent deubiquitinase activity, high-throughput mutant phenotype, PMID 26412298
- hhp1 (SPBC3H7.15), serine/threonine protein kinase (CK1 family) Hhp1: target of metal-dependent deubiquitinase activity, high-throughput mutant phenotype, PMID 26412298
- rpl3602 (SPBC405.07), 60S ribosomal protein L36: target of metal-dependent deubiquitinase activity, high-throughput mutant phenotype, PMID 26412298
- rhb1 (SPBC428.16c), Rheb GTPase Rhb1: target of metal-dependent deubiquitinase activity, high-throughput mutant phenotype, PMID 26412298
- SPBC460.02c: target of metal-dependent deubiquitinase activity, high-throughput mutant phenotype, PMID 26412298
- str1 (SPBC4F6.09), siderophore-Fe(3+) transporter Str1: target of metal-dependent deubiquitinase activity, high-throughput mutant phenotype, PMID 26412298
- vps901 (SPBC4F6.10), guanine nucleotide exchange factor Vps901: target of metal-dependent deubiquitinase activity, high-throughput mutant phenotype, PMID 26412298
- arf1 (SPBC4F6.18c), ADP-ribosylation factor-like protein Arf1: target of metal-dependent deubiquitinase activity, high-throughput mutant phenotype, PMID 26412298
- anc1 (SPBC530.10c), ATP:ADP antiporter Anc1: target of metal-dependent deubiquitinase activity, high-throughput mutant phenotype, PMID 26412298
- rpl1901 (SPBC56F2.02), 60S ribosomal protein L19: target of metal-dependent deubiquitinase activity, high-throughput mutant phenotype, PMID 26412298
- ilv5 (SPBC56F2.12), acetohydroxyacid reductoisomerase: target of metal-dependent deubiquitinase activity, high-throughput mutant phenotype, PMID 26412298
- rpn7 (SPBC582.07c), proteasome regulatory particle lid subunit RPN7: target of metal-dependent deubiquitinase activity, high-throughput mutant phenotype, PMID 26412298
- erg9 (SPBC646.05c), squalene synthase Erg9: target of metal-dependent deubiquitinase activity, high-throughput mutant phenotype, PMID 26412298
- oss1 (SPBC646.08c), oxysterol binding protein: target of metal-dependent deubiquitinase activity, high-throughput mutant phenotype, PMID 26412298
- sds23 (SPBC646.13), protein sds23: target of metal-dependent deubiquitinase activity, high-throughput mutant phenotype, PMID 26412298
- gnd1 (SPBC660.16), phosphogluconate dehydrogenase: target of metal-dependent deubiquitinase activity, high-throughput mutant phenotype, PMID 26412298
- ubp14 (SPBC6B1.06c), ubiquitin hydrolase Ubp14: target of metal-dependent deubiquitinase activity, high-throughput mutant phenotype, PMID 26412298
- npp1 (SPBC725.05c), nucleotide pyrophosphatase: target of metal-dependent deubiquitinase activity, high-throughput mutant phenotype, PMID 26412298
- ste13 (SPBC776.09), DExD/H-box ATP-dependent RNA helicase DHH1: target of metal-dependent deubiquitinase activity, high-throughput mutant phenotype, PMID 26412298
- SPOM_SPBC83.16C (SPBC83.16c), uncharacterized protein: target of metal-dependent deubiquitinase activity, high-throughput mutant phenotype, PMID 26412298
- thf1 (SPBC839.16), C1-5,6,7,8-tetrahydrofolate (THF) synthase, trifunctional enzyme Thf1: target of metal-dependent deubiquitinase activity, high-throughput mutant phenotype, PMID 26412298
- lub1 (SPBC887.04c), WD repeat protein Lub1: target of metal-dependent deubiquitinase activity, high-throughput mutant phenotype, PMID 26412298
- SPOM_SPBC887.17 (SPBC887.17), transmembrane transporter: target of metal-dependent deubiquitinase activity, high-throughput mutant phenotype, PMID 26412298
- irs1 (SPBC8D2.06), isoleucine--tRNA(Ile) ligase Irs1: target of metal-dependent deubiquitinase activity, high-throughput mutant phenotype, PMID 26412298
- pho84 (SPBC8E4.01c), inorganic phosphate transporter: target of metal-dependent deubiquitinase activity, high-throughput mutant phenotype, PMID 26412298
- tuf1 (SPBC9B6.04c), translation elongation factor EF-Tu Tuf1: target of metal-dependent deubiquitinase activity, high-throughput mutant phenotype, PMID 26412298
- clc1 (SPBC9B6.08), clathrin light chain Clc1: target of metal-dependent deubiquitinase activity, high-throughput mutant phenotype, PMID 26412298
- rpa2 (SPBP23A10.07), DNA-directed RNA polymerase I core subunit Rpa2: target of metal-dependent deubiquitinase activity, high-throughput mutant phenotype, PMID 26412298
- puf2 (SPBP35G2.14), pumilio family RNA-binding protein Puf2: target of metal-dependent deubiquitinase activity, high-throughput mutant phenotype, PMID 26412298
- ppb1 (SPBP4H10.04), calcium-dependent serine/threonine protein phosphatase calcineurin catalytic subunit Ppb1: target of metal-dependent deubiquitinase activity, high-throughput mutant phenotype, PMID 26412298
- SPOM_SPBP4H10.07 (SPBP4H10.07), ubiquitin-protein ligase E3: target of metal-dependent deubiquitinase activity, high-throughput mutant phenotype, PMID 26412298
- spt16 (SPBP8B7.19), histone H2A-H2B chaperone, FACT complex subunit Spt16: target of metal-dependent deubiquitinase activity, high-throughput mutant phenotype, PMID 26412298
- rnf10 (SPBP8B7.23), ubiquitin-protein ligase E3: target of metal-dependent deubiquitinase activity, high-throughput mutant phenotype, PMID 26412298
- cop1 (SPBPJ4664.04), coatomer alpha subunit protein: target of metal-dependent deubiquitinase activity, high-throughput mutant phenotype, PMID 26412298
- tal1 (SPCC1020.06c), transaldolase: target of metal-dependent deubiquitinase activity, high-throughput mutant phenotype, PMID 26412298
- oca2 (SPCC1020.10), serine/threonine protein kinase Oca2: target of metal-dependent deubiquitinase activity, high-throughput mutant phenotype, PMID 26412298
- rpl101 (SPCC1183.08c), 60S ribosomal protein uL1: target of metal-dependent deubiquitinase activity, high-throughput mutant phenotype, PMID 26412298
- cbl1 (SPCC11E10.01), cystathionine beta-lyase: target of metal-dependent deubiquitinase activity, high-throughput mutant phenotype, PMID 26412298
- nmt1 (SPCC1223.02), 4-amino-5-hydroxymethyl-2-methylpyrimidine phosphate synthase Nmt1: target of metal-dependent deubiquitinase activity, high-throughput mutant phenotype, PMID 26412298
- ght5 (SPCC1235.14), plasma membrane high-affinity glucose/fructose:proton symporter Ght5: target of metal-dependent deubiquitinase activity, high-throughput mutant phenotype, PMID 26412298
- ags1 (SPCC1281.01), cell wall alpha-1,3-glucan synthase Ags1: target of metal-dependent deubiquitinase activity, high-throughput mutant phenotype, PMID 26412298
- ole1 (SPCC1281.06c), acyl-coA desaturase: target of metal-dependent deubiquitinase activity, high-throughput mutant phenotype, PMID 26412298
- gst4 (SPCC1281.07c), glutathione S-transferase: target of metal-dependent deubiquitinase activity, high-throughput mutant phenotype, PMID 26412298
- gdh2 (SPCC132.04c), NAD-dependent glutamate dehydrogenase Gdh2: target of metal-dependent deubiquitinase activity, high-throughput mutant phenotype, PMID 26412298
- SPOM_SPCC1322.09 (SPCC1322.09), uncharacterized protein: target of metal-dependent deubiquitinase activity, high-throughput mutant phenotype, PMID 26412298
- vtc4 (SPCC1322.14c), transporter chaperone complex subunit vtc4: target of metal-dependent deubiquitinase activity, high-throughput mutant phenotype, PMID 26412298
- sap1 (SPCC1672.02c), switch-activating protein Sap1: target of metal-dependent deubiquitinase activity, high-throughput mutant phenotype, PMID 26412298
- yrs1 (SPCC1672.05c), tyrosine--tRNA (Tyr) ligase Yrs1: target of metal-dependent deubiquitinase activity, high-throughput mutant phenotype, PMID 26412298
- SPOM_SPCC1672.11C (SPCC1672.11c), P-type ATPase P5 type: target of metal-dependent deubiquitinase activity, high-throughput mutant phenotype, PMID 26412298
- rpn8 (SPCC1682.10), proteasome regulatory subunit Rpn8: target of metal-dependent deubiquitinase activity, high-throughput mutant phenotype, PMID 26412298
- rpt4 (SPCC1682.16), proteasome regulatory subunit Rpt4: target of metal-dependent deubiquitinase activity, high-throughput mutant phenotype, PMID 26412298
- pin1 (SPCC16C4.03), peptidyl-prolyl cis-trans isomerase Pin1: target of metal-dependent deubiquitinase activity, high-throughput mutant phenotype, PMID 26412298
- sts5 (SPCC16C4.09), Dis3L2-like 3'-5'-exoribonuclease: target of metal-dependent deubiquitinase activity, high-throughput mutant phenotype, PMID 26412298
- ppe1 (SPCC1739.12), serine/threonine protein phosphatase PP6 catalytic subunit Ppe1: target of metal-dependent deubiquitinase activity, high-throughput mutant phenotype, PMID 26412298
- pre10 (SPCC1795.04c), proteasome core particle subunit alpha 7 Pre10: target of metal-dependent deubiquitinase activity, high-throughput mutant phenotype, PMID 26412298
- pcs60 (SPCC1827.03c), acetyl-CoA ligase: target of metal-dependent deubiquitinase activity, high-throughput mutant phenotype, PMID 26412298
- bgs4 (SPCC1840.02c), cell wall and secondary septum 1,6 branched 1,3-beta-glucan synthase catalytic subunit Bgs4: target of metal-dependent deubiquitinase activity, high-throughput mutant phenotype, PMID 26412298
- bfr1 (SPCC18B5.01c), plasma membrane brefeldin A efflux transporter Bfr1: target of metal-dependent deubiquitinase activity, high-throughput mutant phenotype, PMID 26412298
- cds1 (SPCC18B5.11c), replication checkpoint kinase cds1: target of metal-dependent deubiquitinase activity, high-throughput mutant phenotype, PMID 26412298
- acs1 (SPCC191.02c), acetyl-CoA ligase: target of metal-dependent deubiquitinase activity, high-throughput mutant phenotype, PMID 26412298
- cyc1 (SPCC191.07), cytochrome c: target of metal-dependent deubiquitinase activity, high-throughput mutant phenotype, PMID 26412298
- osh6 (SPCC23B6.01c), oxysterol binding protein: target of metal-dependent deubiquitinase activity, high-throughput mutant phenotype, PMID 26412298
- pdr16 (SPCC23B6.04c), sec14 family protein: target of metal-dependent deubiquitinase activity, high-throughput mutant phenotype, PMID 26412298
- rps1702 (SPCC24B10.09), 40S ribosomal protein eS17: target of metal-dependent deubiquitinase activity, high-throughput mutant phenotype, PMID 26412298
- ear1 (SPCC285.10c), SPRY domain membrane protein, specificity factor required for ubiquitination Ear1: target of metal-dependent deubiquitinase activity, high-throughput mutant phenotype, PMID 26412298
- pho843 (SPCC2H8.02), inorganic phosphate transporter: target of metal-dependent deubiquitinase activity, high-throughput mutant phenotype, PMID 26412298
- sec231 (SPCC31H12.07), COPII cargo receptor subunit Sec23a: target of metal-dependent deubiquitinase activity, high-throughput mutant phenotype, PMID 26412298
- SPOM_SPCC320.08 (SPCC320.08), transporter: target of metal-dependent deubiquitinase activity, high-throughput mutant phenotype, PMID 26412298
- ura4 (SPCC330.05c), orotidine 5'-phosphate decarboxylase Ura4: target of metal-dependent deubiquitinase activity, high-throughput mutant phenotype, PMID 26412298
- naa15 (SPCC338.07c), NatA N-acetyltransferase complex regulatory subunit Naa15: target of metal-dependent deubiquitinase activity, high-throughput mutant phenotype, PMID 26412298
- ser3 (SPCC364.07), D-3 phosphoglycerate dehydrogenase Ser3: target of metal-dependent deubiquitinase activity, high-throughput mutant phenotype, PMID 26412298
- cfh2 (SPCC417.05c), chitin synthase regulatory factor: target of metal-dependent deubiquitinase activity, high-throughput mutant phenotype, PMID 26412298
- mam301 (SPCC4B3.03c), protein Mam30: target of metal-dependent deubiquitinase activity, high-throughput mutant phenotype, PMID 26412298
- mid1 (SPCC4B3.15), anillin-related medial ring protein Mid1: target of metal-dependent deubiquitinase activity, high-throughput mutant phenotype, PMID 26412298
- SPOM_SPCC4G3.12C (SPCC4G3.12c), ubiquitin-protein ligase E3: target of metal-dependent deubiquitinase activity, high-throughput mutant phenotype, PMID 26412298
- cue1 (SPCC4G3.13c), CUE domain-containing Cue1/4 family protein: target of metal-dependent deubiquitinase activity, high-throughput mutant phenotype, PMID 26412298
- hdd1 (SPCC4G3.17), metal-dependent HD domain-containing phosphohydrolase: target of metal-dependent deubiquitinase activity, high-throughput mutant phenotype, PMID 26412298
- SPOM_SPCC569.01C (SPCC569.01c), uncharacterized protein: target of metal-dependent deubiquitinase activity, high-throughput mutant phenotype, PMID 26412298
- SPOM_SPCC569.06 (SPCC569.06), uncharacterized protein: target of metal-dependent deubiquitinase activity, high-throughput mutant phenotype, PMID 26412298
- rps20 (SPCC576.09), 40S ribosomal protein uS10: target of metal-dependent deubiquitinase activity, high-throughput mutant phenotype, PMID 26412298
- rpt3 (SPCC576.10c), proteasome regulatory subunit Rpt3: target of metal-dependent deubiquitinase activity, high-throughput mutant phenotype, PMID 26412298
- mgl1 (SPCC5E4.05c), serine hydrolase: target of metal-dependent deubiquitinase activity, high-throughput mutant phenotype, PMID 26412298
- rpl35 (SPCC613.05c), 60S ribosomal protein L35: target of metal-dependent deubiquitinase activity, high-throughput mutant phenotype, PMID 26412298
- SPOM_SPCC622.14 (SPCC622.14), GTPase-activating protein: target of metal-dependent deubiquitinase activity, high-throughput mutant phenotype, PMID 26412298
- rpl6 (SPCC622.18), 60S ribosomal protein eL6: target of metal-dependent deubiquitinase activity, high-throughput mutant phenotype, PMID 26412298
- eis1 (SPCC63.14), eisosome assembly protein Eis1: target of metal-dependent deubiquitinase activity, high-throughput mutant phenotype, PMID 26412298
- pmd1 (SPCC663.03), leptomycin transmembrane transporter Pmd1: target of metal-dependent deubiquitinase activity, high-throughput mutant phenotype, PMID 26412298
- put1 (SPCC70.03c), proline dehydrogenase: target of metal-dependent deubiquitinase activity, high-throughput mutant phenotype, PMID 26412298
- rpl2702 (SPCC74.05), 60S ribosomal protein eL27: target of metal-dependent deubiquitinase activity, high-throughput mutant phenotype, PMID 26412298
- rnc1 (SPCC757.09c), RNA-binding protein Rnc1: target of metal-dependent deubiquitinase activity, high-throughput mutant phenotype, PMID 26412298
- vps35 (SPCC777.13), retromer complex subunit Vps35: target of metal-dependent deubiquitinase activity, high-throughput mutant phenotype, PMID 26412298
- psy1 (SPCC825.03c), plasma membrane SNARE Psy1: target of metal-dependent deubiquitinase activity, high-throughput mutant phenotype, PMID 26412298
- gst2 (SPCC965.07c), glutathione S-transferase Gst2: target of metal-dependent deubiquitinase activity, high-throughput mutant phenotype, PMID 26412298
- SPOM_SPCC965.13 (SPCC965.13), pyridoxal family membrane transporter: target of metal-dependent deubiquitinase activity, high-throughput mutant phenotype, PMID 26412298
- rpl3601 (SPCC970.05), 60S ribosomal protein L36: target of metal-dependent deubiquitinase activity, high-throughput mutant phenotype, PMID 26412298
- SPOM_SPCP20C8.01C (SPCP20C8.01c), uncharacterized protein: target of metal-dependent deubiquitinase activity, high-throughput mutant phenotype, PMID 26412298
- rpl35A01 (SPCP31B10.08c), 60S ribosomal protein eL33: target of metal-dependent deubiquitinase activity, high-throughput mutant phenotype, PMID 26412298

Protein: ubp4
Regulator gene: SPBC18H10.08c, ubiquitin hydrolase Ubp4
